Pathway figure: Prolidase induces EGFR-downstream signaling pathway
Paper: Prolidase Stimulates Proliferation and Migration through Activation of the PI3K/Akt/mTOR Signaling Pathway in Human Keratinocytes. Magdalena Misiura, et al. Int J Mol Sci. 2020 Dec;21(23):9243. PMC7730528, F4
Candidate Homo sapiens genes, from OCR of the figure and alias matching: SAMD9L, EGFR, MTOR, GAPDH

Caption: Prolidase induces EGFR-downstream signaling pathway. (A) The proteins of the EGFR-downstream signaling pathway analyzed by Western immunoblotting in lysates of control and scratched prolidase-stimulated HaCaT cells. GAPDH was used as a loading control. Representative blot images are shown (densitometric analysis of presented protein is included in ). (B) An illustration of the prolidase-dependent EGFR-downstream signaling pathway activation. Created with BioRender.com.
